MNXR131116: reaction in the MetaNetX namespace

Reaction: dioleoyl phosphatidic acid + dCDP = H(+) + dCTP + 1,2-di-(9Z-octadecenoyl)-sn-glycerol
Mass and charge balanced.
Compounds:
- dioleoyl phosphatidic acid (MNXM1108287; chebi:60427), C39H73O8P, charge 0, SMILES CCCCCCCC/C=C\CCCCCCCC(=O)OCC(COP(=O)(O)O)OC(=O)CCCCCCC/C=C\CCCCCCCC
- dCDP (MNXM411; chebi:58593), C9H12N3O10P2, charge -3, SMILES NC1=NC(=O)N([C@H]2C[C@H](O)[C@@H](COP(=O)([O-])OP(=O)([O-])[O-])O2)C=C1
- H(+) (MNXM1; mnx:PROTON), H, charge 1, SMILES [H+]
- dCTP (MNXM360; chebi:61481), C9H12N3O13P3, charge -4, SMILES NC1=NC(=O)N([C@H]2C[C@H](O)[C@@H](COP(=O)([O-])OP(=O)([O-])OP(=O)([O-])[O-])O2)C=C1
- 1,2-di-(9Z-octadecenoyl)-sn-glycerol (MNXM741599; chebi:52333), C39H72O5, charge 0, SMILES CCCCCCCC/C=C\CCCCCCCC(=O)OC[C@H](CO)OC(=O)CCCCCCC/C=C\CCCCCCCC
EC numbers: 2.7.1

The same reaction in each source database:
- SABIO-RK 12153: dCTP + sn-1,2-Dioleoylglycerol = dCDP + Dioleoyl phosphatidic acid
